Hydin (MGI:MGI:2389007)
Organism: Mus musculus
Type: Gene Ontology causal activity model

Annotated activities:
- Hydin acts causally upstream of or within ventricular system development (results in development of 3rd ventricle) [mutant phenotype: MGI:MGI:71926]
- Hydin acts causally upstream of or within brain development (results in development of brain meninges) [mutant phenotype: MGI:MGI:71926]
- Hydin acts causally upstream of or within ventricular system development (results in development of 4th ventricle) [mutant phenotype: MGI:MGI:61312]
- Hydin acts causally upstream of or within trachea development (results in development of trachea epithelium) [mutant phenotype: PMID 18250199]
- Hydin acts causally upstream of or within multicellular organism development [mutant phenotype: PMID 4784576]
- Hydin acts causally upstream of or within ventricular system development (results in development of lateral ventricle) [mutant phenotype: MGI:MGI:61312, MGI:MGI:71926]
- Hydin acts causally upstream of or within ventricular system development (results in development of brain ventricle) [mutant phenotype: PMID 4732188]
- Hydin acts causally upstream of or within cilium movement (occurs in ependymal cell; occurs in brain ependyma) [mutant phenotype: PMID 18250199]
- Hydin acts causally upstream of or within brain development [mutant phenotype: PMID 26234751]
- Hydin acts causally upstream of or within epithelial cell development (occurs in trachea epithelium; results in development of ciliated epithelial cell) [mutant phenotype: PMID 18250199]
- Hydin acts causally upstream of or within axonemal central apparatus assembly [mutant phenotype: PMID 18250199]
- Hydin acts causally upstream of or within cilium movement (occurs in ciliated epithelial cell; occurs in trachea epithelium) [mutant phenotype: PMID 18250199]
- Hydin acts causally upstream of or within ventricular system development (results in development of brain ependyma) [mutant phenotype: PMID 18250199]
Other statements:
- Hydin (located in axonemal central pair projection) [mutant phenotype: PMID 18250199]